Relations of Homo sapiens CERS2 in Comparative Toxicogenomics Database, through Pathway Commons
Gene-to-gene relations here were derived automatically, often by joining two papers through a shared chemical. They need not mean that one gene acts on the other.

CERS2 controls expression of ABCB1.
CERS2 is affected by Delta(9)-tetrahydrocannabinol [PMID 27635674, 30283037]; FR900359 [PMID 37730182]; Resveratrol [PMID 20401667]; all-trans-retinoic acid [PMID 33167477]; benzo[a]pyrene [PMID 27901495]; bisphenol F [PMID 31601247]; bortezomib [PMID 34915026]; carbamazepine [PMID 25979313]; cyclosporin A [PMID 20106945]; fulvestrant [PMID 31601247]; ivermectin [PMID 32959892]; valproic acid [PMID 20546886, 23179753, 25979313, 28001369, 29154799]; vorinostat [PMID 27188386].